Pathway: N(7)-methylguanine-tRNA biosynthesis
Organism: Shewanella sediminis (strain HAW-EB3)

Class: tRNA modification

Member: tRNA (guanine-N(7)-)-methyltransferase, gene trmB (Ssed_1220), UniProt A8FSK8, EC 2.1.1.33
  guanosine(46) in tRNA + S-adenosyl-L-methionine = N(7)-methylguanosine(46) in tRNA + S-adenosyl-L-homocysteine [RHEA:42708]
  Evidence for the pathway: by sequence model
